Organism: Mus musculus (Mouse)

Member: Cytosolic phospholipase A2, gene Pla2g4a, UniProt P47713, EC 3.1.1.4, 3.1.1.5
  a 1,2-diacyl-sn-glycero-3-phosphocholine + H2O => a 1-acyl-sn-glycero-3-phosphocholine + a fatty acid + H(+) [RHEA:15801] PMID:1904318
  a 1-O-alkyl-2-acyl-sn-glycero-3-phosphocholine + H2O => a 1-O-alkyl-sn-glycero-3-phosphocholine + a fatty acid + H(+) [RHEA:36231]
  a 1-acyl-sn-glycero-3-phosphocholine + H2O => sn-glycerol 3-phosphocholine + a fatty acid + H(+) [RHEA:15177]
  1-hexadecanoyl-2-(5Z,8Z,11Z,14Z-eicosatetraenoyl)-sn-glycero-3-phosphocholine + H2O => 1-hexadecanoyl-sn-glycero-3-phosphocholine + (5Z,8Z,11Z,14Z)-eicosatetraenoate + H(+) [RHEA:40427]
  1,2-di-(5Z,8Z,11Z,14Z-eicosatetraenoyl)-sn-glycero-3-phosphocholine + H2O => 1-(5Z,8Z,11Z,14Z-eicosatetraenoyl)-sn-glycero-3-phosphocholine + (5Z,8Z,11Z,14Z)-eicosatetraenoate + H(+) [RHEA:41075]
  1-octadecanoyl-2-(5Z,8Z,11Z,14Z-eicosatetraenoyl)-sn-glycero-3-phosphocholine + H2O => 1-octadecanoyl-sn-glycero-3-phosphocholine + (5Z,8Z,11Z,14Z)-eicosatetraenoate + H(+) [RHEA:40519] PMID:9403693
  1-hexadecanoyl-2-(9Z,12Z-octadecadienoyl)-sn-glycero-3-phosphocholine + H2O => (9Z,12Z)-octadecadienoate + 1-hexadecanoyl-sn-glycero-3-phosphocholine + H(+) [RHEA:40811]
  1-octadecanoyl-2-(9Z,12Z,15Z-octadecatrienoyl)-sn-glycero-3-phosphocholine + H2O => (9Z,12Z,15Z)-octadecatrienoate + 1-octadecanoyl-sn-glycero-3-phosphocholine + H(+) [RHEA:41307]
  1-(5Z,8Z,11Z,14Z-eicosatetraenoyl)-2-hexadecanoyl-sn-glycero-3-phosphocholine + H2O => 1-(5Z,8Z,11Z,14Z-eicosatetraenoyl)-sn-glycero-3-phosphocholine + hexadecanoate + H(+) [RHEA:41071]
  1-O-hexadecyl-2-(5Z,8Z,11Z,14Z)-eicosatetraenoyl-sn-glycero-3-phosphocholine + H2O => 1-O-hexadecyl-sn-glycero-3-phosphocholine + (5Z,8Z,11Z,14Z)-eicosatetraenoate + H(+) [RHEA:41067]
  1,2-di-(9Z-octadecenoyl)-sn-glycero-3-phospho-(1'-sn-glycerol) + H2O => 1-(9Z-octadecenoyl)-sn-glycero-3-phospho-(1'-sn-glycerol) + (9Z)-octadecenoate + H(+) [RHEA:41123]
  1-octadecanoyl-2-(5Z,8Z,11Z,14Z-eicosatetraenoyl)-sn-glycero-3-phosphate + H2O => 1-octadecanoyl-sn-glycero-3-phosphate + (5Z,8Z,11Z,14Z)-eicosatetraenoate + H(+) [RHEA:40451]
  1-hexadecanoyl-sn-glycero-3-phosphocholine + H2O => sn-glycerol 3-phosphocholine + hexadecanoate + H(+) [RHEA:40435]
  2-(prostaglandin E2)-sn-glycero-3-phosphoethanolamine + H2O => sn-glycero-3-phosphoethanolamine + prostaglandin E2 + H(+) [RHEA:53704]
  2-[(15S)-hydroxy-(5Z,8Z,11Z,13E)-eicosatetraenoyl]-sn-glycero-3-phosphocholine + H2O => (15S)-hydroxy-(5Z,8Z,11Z,13E)-eicosatetraenoate + sn-glycerol 3-phosphocholine + H(+) [RHEA:53700]
  2-[(15R)-hydroxy-(5Z,8Z,11Z,13E)-eicosatetraenoyl]-sn-glycero-3-phosphocholine + H2O => (15R)-hydroxy-(5Z,8Z,11Z,13E)-eicosatetraenoate + sn-glycerol 3-phosphocholine + H(+) [RHEA:53696]
  2-(prostaglandin E2)-sn-glycero-3-phosphocholine + H2O => prostaglandin E2 + sn-glycerol 3-phosphocholine + H(+) [RHEA:53692]
  2-[(11R)-hydroxy-(5Z,8Z,12E,14Z)-eicosatetraenoyl]-sn-glycero-3-phosphocholine + H2O => (11R)-hydroxy-(5Z,8Z,12E,14Z)-eicosatetraenoate + sn-glycerol 3-phosphocholine + H(+) [RHEA:53688]
  1-(5Z,8Z,11Z,14Z-eicosatetraenoyl)-2-O-hexadecyl-sn-glycero-3-phosphocholine + H2O => 2-O-hexadecyl-sn-glycero-3-phosphocholine + (5Z,8Z,11Z,14Z)-eicosatetraenoate + H(+) [RHEA:41271]
  1-octadecanoyl-2-(5Z,8Z,11Z,14Z-eicosatetraenoyl)-sn-glycero-3-phosphocholine + glycerol => 1-(5Z,8Z,11Z,14Z-eicosatetraenoyl)-glycerol + 1-octadecanoyl-sn-glycero-3-phosphocholine [RHEA:41099]
  1-octadecanoyl-2-(9Z,12Z,15Z-octadecatrienoyl)-sn-glycero-3-phosphocholine + glycerol => 1-(9Z,12Z,15Z-octadecatrienoyl)-glycerol + 1-octadecanoyl-sn-glycero-3-phosphocholine [RHEA:41087]
  Regulation: Activated by cytosolic calcium, which is necessary for binding to membrane lipids (PubMed:1904318). Activated by phosphorylation in response to mitogenic stimuli (PubMed:10978317). Stimulated by agonists such as ATP and thrombin (PubMed:10978317).
  Location: Cytoplasm. Golgi apparatus membrane. Nucleus envelope
  Evidence for the pathway: experimental (PMID:9403692)
Member: Prostaglandin E synthase, gene Ptges, UniProt Q9JM51, EC 5.3.99.3, 1.11.1.-, 2.5.1.18
  prostaglandin H2 => prostaglandin E2 [RHEA:12893] PMID:10869354, PMID:11795891
  2-glyceryl-prostaglandin H2 => 2-glyceryl-prostaglandin E2 [RHEA:53324]
  prostaglandin G2 => (15S)-15-hydroperoxy-prostaglandin E2 [RHEA:64364]
  1-chloro-2,4-dinitrobenzene + glutathione = 2,4-dinitrophenyl-S-glutathione + chloride + H(+) [RHEA:51220]
  (5S)-hydroperoxy-(6E,8Z,11Z,14Z)-eicosatetraenoate + 2 glutathione = (5S)-hydroxy-(6E,8Z,11Z,14Z)-eicosatetraenoate + glutathione disulfide + H2O [RHEA:48620]
  prostaglandin H3 => prostaglandin E3 [RHEA:50452]
  Cofactors: glutathione
  Regulation: Activity is increased markedly in macrophages and osteoblasts following pro-inflammatory stimuli.
  Location: Membrane; Multi-pass membrane protein. Cytoplasm, perinuclear region
  Function: Terminal enzyme of the cyclooxygenase (COX)-2-mediated prostaglandin E2 (PGE2) biosynthetic pathway (PubMed:10869354, PubMed:11795891). Catalyzes the glutathione-dependent oxidoreduction of prostaglandin endoperoxide H2 (PGH2) to prostaglandin E2 (PGE2) in response to inflammatory stimuli (PubMed:10869354, PubMed:11795891). Similarly, catalyzes the conversion of PGH3 (derived from eicosapentaenoate (EPA, C20:5n-3)) to PGE3, though PGH2 remains the preferred substrate (By similarity). Plays a key role in inflammation response, fever and pain (PubMed:12835414, PubMed:14566340). Also catalyzes the oxidoreduction of endocannabinoids into prostaglandin glycerol esters and PGG2 into 15-hydroperoxy-PGE2. In addition, displays low glutathione transferase and glutathione-dependent peroxidase activities, toward 1-chloro-2,4-dinitrobenzene and 5-hydroperoxyicosatetraenoic acid (5-HPETE), respectively (By similarity).
  Evidence for the pathway: experimental (PMID:10869354)
Member: Prostaglandin E synthase 2, gene Ptges2, UniProt Q8BWM0, EC 5.3.99.3
  prostaglandin H2 => prostaglandin E2 [RHEA:12893]
  prostaglandin H2 => (12S)-hydroxy-(5Z,8E,10E)-heptadecatrienoate + malonaldehyde [RHEA:48644]
  Regulation: Isomerase activity is increased by sulfhydril compounds. Dithiothreitol (DTT) is most effective, followed by glutathione (GSH) and 2-mercaptoethanol.
  Location: Golgi apparatus membrane; Single-pass membrane protein. Nucleus. [Prostaglandin E synthase 2 truncated form]: Cytoplasm
Member: Prostaglandin E synthase 3, gene Ptges3, UniProt Q9R0Q7, EC 5.3.99.3
  prostaglandin H2 = prostaglandin E2 [RHEA:12893]
  Location: Cytoplasm
  Evidence for the pathway: by similarity
Member: Prostaglandin G/H synthase 1, gene Ptgs1, UniProt P22437, EC 1.14.99.1
  (5Z,8Z,11Z,14Z)-eicosatetraenoate + AH2 + 2 O2 => prostaglandin H2 + A + H2O [RHEA:23728]
  (5Z,8Z,11Z,14Z)-eicosatetraenoate + 2 O2 => prostaglandin G2 [RHEA:42596]
  prostaglandin G2 + AH2 => prostaglandin H2 + A + H2O [RHEA:42600]
  (9Z,12Z)-octadecadienoate + AH2 + O2 => (9R)-hydroxy-(10E,12Z)-octadecadienoate + A + H2O [RHEA:75447]
  (9Z,12Z)-octadecadienoate + AH2 + O2 => (9S)-hydroxy-(10E,12Z)-octadecadienoate + A + H2O [RHEA:75459]
  (9Z,12Z)-octadecadienoate + AH2 + O2 => (13S)-hydroxy-(9Z,11E)-octadecadienoate + A + H2O [RHEA:75451]
  (9Z,12Z)-octadecadienoate + AH2 + O2 => (13R)-hydroxy-(9Z,11E)-octadecadienoate + A + H2O [RHEA:75455]
  Cofactors: heme b
  Regulation: The cyclooxygenase activity is inhibited by nonsteroidal anti-inflammatory drugs (NSAIDs) including ibuprofen, flurbiprofen, ketoprofen, naproxen, flurbiprofen, anirolac, fenclofenac and diclofenac.
  Location: Microsome membrane; Peripheral membrane protein. Endoplasmic reticulum membrane; Peripheral membrane protein
  Function: Dual cyclooxygenase and peroxidase that plays an important role in the biosynthesis pathway of prostanoids, a class of C20 oxylipins mainly derived from arachidonate ((5Z,8Z,11Z,14Z)-eicosatetraenoate, AA, C20:4(n-6)), with a particular role in the inflammatory response. The cyclooxygenase activity oxygenates AA to the hydroperoxy endoperoxide prostaglandin G2 (PGG2), and the peroxidase activity reduces PGG2 to the hydroxy endoperoxide prostaglandin H2 (PGH2), the precursor of all 2-series prostaglandins and thromboxanes. This complex transformation is initiated by abstraction of hydrogen at carbon 13 (with S-stereochemistry), followed by insertion of molecular O2 to form the endoperoxide bridge between carbon 9 and 11 that defines prostaglandins. The insertion of a second molecule of O2 (bis-oxygenase activity) yields a hydroperoxy group in PGG2 that is then reduced to PGH2 by two electrons. Involved in the constitutive production of prostanoids in particular in the stomach and platelets. In gastric epithelial cells, it is a key step in the generation of prostaglandins, such as prostaglandin E2 (PGE2), which plays an important role in cytoprotection. In platelets, it is involved in the generation of thromboxane A2 (TXA2), which promotes platelet activation and aggregation, vasoconstriction and proliferation of vascular smooth muscle cells. Can also use linoleate (LA, (9Z,12Z)-octadecadienoate, C18:2(n-6)) as substrate and produce hydroxyoctadecadienoates (HODEs) in a regio- and stereospecific manner, being (9R)-HODE ((9R)-hydroxy-(10E,12Z)-octadecadienoate) and (13S)-HODE ((13S)-hydroxy-(9Z,11E)-octadecadienoate) its major products.
  Evidence for the pathway: by similarity
Member: Prostaglandin G/H synthase 2, gene Ptgs2, UniProt Q05769, EC 1.14.99.1
  (5Z,8Z,11Z,14Z)-eicosatetraenoate + AH2 + 2 O2 => prostaglandin H2 + A + H2O [RHEA:23728] PMID:12925531, PMID:20463020, PMID:20810665, PMID:21489986, PMID:22942274
  (5Z,8Z,11Z,14Z)-eicosatetraenoate + 2 O2 => prostaglandin G2 [RHEA:42596] PMID:12244105, PMID:22942274
  prostaglandin G2 + AH2 => prostaglandin H2 + A + H2O [RHEA:42600] PMID:12244105, PMID:22942274
  (5Z,8Z,11Z,14Z,17Z)-eicosapentaenoate + 2 O2 => prostaglandin G3 [RHEA:50444]
  prostaglandin G3 + AH2 => prostaglandin H3 + A + H2O [RHEA:50448]
  (8Z,11Z,14Z)-eicosatrienoate + 2 O2 => prostaglandin G1 [RHEA:50424]
  prostaglandin G1 + AH2 => prostaglandin H1 + A + H2O [RHEA:50432]
  2-(5Z,8Z,11Z,14Z)-eicosatetraenoyl-sn-glycero-3-phosphoethanolamine + 2 O2 => 2-(prostaglandin G2)-sn-glycero-3-phosphoethanolamine [RHEA:54204]
  2-(prostaglandin G2)-sn-glycero-3-phosphoethanolamine + AH2 => 2-(prostaglandin H2)-sn-glycero-3-phosphoethanolamine + A + H2O [RHEA:54208]
  2-(5Z,8Z,11Z,14Z)-eicosatetraenoyl-sn-glycero-3-phosphocholine + 2 O2 => 2-(prostaglandin G2)-sn-glycero-3-phosphocholine [RHEA:54212]
  2-(prostaglandin G2)-sn-glycero-3-phosphocholine + AH2 => 2-(prostaglandin H2)-sn-glycero-3-phosphocholine + A + H2O [RHEA:54216]
  (15S)-hydroperoxy-(5Z,8Z,11Z,13E)-eicosatetraenoate + AH2 => (15S)-hydroxy-(5Z,8Z,11Z,13E)-eicosatetraenoate + A + H2O [RHEA:48856]
  2-(5Z,8Z,11Z,14Z)-eicosatetraenoyl-sn-glycero-3-phosphocholine + AH2 + O2 => 2-[(15S)-hydroxy-(5Z,8Z,11Z,13E)-eicosatetraenoyl]-sn-glycero-3-phosphocholine + A + H2O [RHEA:53684]
  2-(5Z,8Z,11Z,14Z)-eicosatetraenoyl-sn-glycero-3-phosphocholine + AH2 + O2 => 2-[(15R)-hydroxy-(5Z,8Z,11Z,13E)-eicosatetraenoyl]-sn-glycero-3-phosphocholine + A + H2O [RHEA:53680]
  2-(5Z,8Z,11Z,14Z)-eicosatetraenoyl-sn-glycero-3-phosphocholine + AH2 + O2 => 2-[(11R)-hydroxy-(5Z,8Z,12E,14Z)-eicosatetraenoyl]-sn-glycero-3-phosphocholine + A + H2O [RHEA:53676]
  (9Z,12Z)-octadecadienoate + AH2 + O2 => 9-hydroxy-(10E,12Z)-octadecadienoate + A + H2O [RHEA:50864]
  (9Z,12Z)-octadecadienoate + AH2 + O2 => 13-hydroxy-(9Z,11E)-octadecadienoate + A + H2O [RHEA:50860]
  (5Z,8Z,11Z,14Z)-eicosatetraenoate + AH2 + O2 => (15R)-hydroxy-(5Z,8Z,11Z,13E)-eicosatetraenoate + A + H2O [RHEA:50856]
  (5Z,8Z,11Z,14Z)-eicosatetraenoate + AH2 + O2 => (11R)-hydroxy-(5Z,8Z,12E,14Z)-eicosatetraenoate + A + H2O [RHEA:50852]
  (5Z,8Z,11Z,14Z,17Z)-eicosapentaenoate + AH2 + O2 => (11R)-hydroxy-(5Z,8Z,12E,14Z,17Z)-eicosapentaenoate + A + H2O [RHEA:50848]
  (5Z,8Z,11Z,14Z,17Z)-eicosapentaenoate + AH2 + O2 => (18S)-hydroxy-(5Z,8Z,11Z,14Z,16E)-eicosapentaenoate + A + H2O [RHEA:50200]
  (5Z,8Z,11Z,14Z,17Z)-eicosapentaenoate + AH2 + O2 => (18R)-hydroxy-(5Z,8Z,11Z,14Z,16E)-eicosapentaenoate + A + H2O [RHEA:48836]
  (5Z,8Z,11Z,14Z,17Z)-eicosapentaenoate + AH2 + O2 => (15R)-hydroxy-(5Z,8Z,11Z,13E,17Z)-eicosapentaenoate + A + H2O [RHEA:48840]
  (5Z,8Z,11Z,14Z,17Z)-eicosapentaenoate + AH2 + O2 => (15S)-hydroxy-(5Z,8Z,11Z,13E,17Z)-eicosapentaenoate + A + H2O [RHEA:50196]
  (7Z,10Z,13Z,16Z,19Z)-docosapentaenoate + AH2 + O2 => 13R-hydroxy-(7Z,10Z,14E,16Z,19Z)-docosapentaenoate + A + H2O [RHEA:48852]
  (4Z,7Z,10Z,13Z,16Z,19Z)-docosahexaenoate + AH2 + O2 => 13-hydroxy-(4Z,7Z,10Z,14E,16Z,19Z)-docosahexaenoate + A + H2O [RHEA:48820]
  (5S)-hydroxy-(6E,8Z,11Z,14Z)-eicosatetraenoate + AH2 + O2 => (5S,15R)-dihydroxy-(6E,8Z,11Z,13E)-eicosatetraenoate + A + H2O [RHEA:48812]
  (4Z,7Z,10Z,13Z,16Z,19Z)-docosahexaenoate + AH2 + O2 => 17R-hydroxy-(4Z,7Z,10Z,13Z,15E,19Z)-docosahexaenoate + A + H2O [RHEA:48816]
  (5S)-hydroxy-(6E,8Z,11Z,14Z)-eicosatetraenoate + AH2 + O2 => (5S,15S)-dihydroxy-(6E,8Z,11Z,13E)-eicosatetraenoate + A + H2O [RHEA:48808]
  (5S)-hydroxy-(6E,8Z,11Z,14Z)-eicosatetraenoate + AH2 + O2 => (5S,11R)-dihydroxy-(6E,8Z,12E,14Z)-eicosatetraenoate + A + H2O [RHEA:48804]
  2-(5Z,8Z,11Z,14Z-eicosatetraenoyl)-glycerol + 2 O2 => 2-glyceryl-prostaglandin G2 [RHEA:45288] PMID:12244105, PMID:22942274
  2-glyceryl-prostaglandin G2 + AH2 => 2-glyceryl-prostaglandin H2 + A + H2O [RHEA:45292] PMID:12244105, PMID:22942274
  (5Z,8Z,11Z,14Z)-eicosatetraenoate + O2 => (15R)-hydroperoxy-(5Z,8Z,11Z,13E)-eicosatetraenoate [RHEA:42284]
  (5Z,8Z,11Z,14Z)-eicosatetraenoate + O2 => 11R-hydroperoxy-(5Z,8Z,12E,14Z)-eicosatetraenoate [RHEA:42280]
  (9Z,12Z)-octadecadienoate + AH2 + O2 => (9R)-hydroxy-(10E,12Z)-octadecadienoate + A + H2O [RHEA:75447]
  (9Z,12Z)-octadecadienoate + AH2 + O2 => (9S)-hydroxy-(10E,12Z)-octadecadienoate + A + H2O [RHEA:75459]
  (9Z,12Z)-octadecadienoate + AH2 + O2 => (13S)-hydroxy-(9Z,11E)-octadecadienoate + A + H2O [RHEA:75451]
  (9Z,12Z)-octadecadienoate + AH2 + O2 => (13R)-hydroxy-(9Z,11E)-octadecadienoate + A + H2O [RHEA:75455]
  Cofactors: heme b
  Regulation: Inhibited by the nonsteroidal anti-inflammatory drugs aspirin, naproxen, diclofenac, meclofenamic acid, indomethacin and their analogs.
  Location: Microsome membrane; Peripheral membrane protein. Endoplasmic reticulum membrane; Peripheral membrane protein. Nucleus inner membrane; Peripheral membrane protein. Nucleus outer membrane; Peripheral membrane protein
  Evidence for the pathway: experimental (PMID:12925531, PMID:20463020, PMID:20810665, PMID:21489986)

Pathway: prostaglandin biosynthesis (lipid metabolism) in Mus musculus (Mouse).
